RHEA:80419: L-glutamyl-tRNA(Glu) + L-arginyl-tRNA(Arg) = cyclo(L-arginyl-L-glutamyl) + tRNA(Glu) + tRNA(Arg) + 2 H(+)

Left side:
- L-glutamyl-tRNA(Glu): GENERIC:9680; reactive part 3'-(L-glutamate)adenylyl group (CHEBI:78520)
- L-arginyl-tRNA(Arg): GENERIC:9673; reactive part 3'-(L-arginyl)adenylyl group (CHEBI:78513)
Right side:
- cyclo(L-arginyl-L-glutamyl) [cyclo(L-arginyl-L-glutamyl) zwitterion]: CHEBI:231490; formula C11H19N5O4, charge 0; SMILES NC(=[NH2+])NCCC[C@@H]1NC(=O)[C@H](CCC(=O)[O-])NC1=O
- tRNA(Glu): GENERIC:9663; reactive part AMP 3'-end residue (CHEBI:78442)
- tRNA(Arg): GENERIC:9658; reactive part AMP 3'-end residue (CHEBI:78442)
- 2 x H(+) [hydron]: CHEBI:15378; formula H, charge 1; SMILES [H+]
Reaction SMILES (left to right): *P(=O)([O-])OC[C@H]1O[C@@H](N2C=NC3=C2N=CN=C3N)[C@H](O)[C@@H]1OC(=O)[C@@H]([NH3+])CCC(=O)[O-].*P(=O)([O-])OC[C@H]1O[C@@H](N2C=NC3=C2N=CN=C3N)[C@H](O)[C@@H]1OC(=O)[C@@H]([NH3+])CCCNC(N)=[NH2+]>>NC(=[NH2+])NCCC[C@@H]1NC(=O)[C@H](CCC(=O)[O-])NC1=O.*P(=O)([O-])OC[C@H]1O[C@@H](N2C=NC3=C(N)N=CN=C32)[C@H](O)[C@@H]1O.*P(=O)([O-])OC[C@H]1O[C@@H](N2C=NC3=C(N)N=CN=C32)[C@H](O)[C@@H]1O.[H+].[H+]
Status: approved, chemically balanced.

Enzymes curated in Swiss-Prot (1 proteins, 1 organisms):
- Aspergillus terreus: ateA, Arginine-containing cyclodipeptide synthase ateA (P9WEJ9; physiological direction left-to-right; experimental; PMID:36702957)

Literature: PMID:36702957
